GDF15 and FGF21 as mitokines in the diurnal regulation of energy balance
Regulation of diurnal energy balance by mitokines. Susanne Klaus, et al. Cell Mol Life Sci. 2021 Jan 19 ;78(7):3369-3384. PMC7814174, Fig. 3

GDF15 and FGF21 as mitokines in the diurnal regulation of energy balance. Mitochondrial dysfunction induces GDF15 and FGF21 that act as endocrine mediators of mitohormesis by affecting central appetite regulation and energy balance. There is evidence that FGF21 acts directly in the brain and modulates SCN output, although the exact neuronal targets and pathway are not yet known. Central actions of FGF21 include behavioral changes such as an altered food preference as well as effects on thermogenesis and energy expenditure possibly through an increased SNS output and activation of the HPT axis. FGF21 also has direct effects on BAT, WAT, liver and heart. For GDF15 effects on energy and substrate metabolism are thought to be mainly centrally regulated, possibly also by increasing SNS output. GFRAL, the only known specific GDF15 receptor was only identified in neurons of the AP and NTS region in the hindbrain. Supraphysiological levels of GDF15 induce anorexia, probably induced by a visceral malaise state leading to food aversion. Direct peripheral effects of GDF15 are also discussed but still controversial. In mice, circulating levels of FGF21 and GDF15 as mitokines both show similar diurnal fluctuations with increased levels in the resting phase (daytime) resulting in a GDF15 driven, daytime restricted anorexia. BAT brown adipose tissue, GFRAL glial-derived neurotrophic factor receptor alpha-like, HPT hypothalamus–pituitary–adrenal axis, ISR integrated stress response, SNS sympathetic nervous system, WAT white adipose tissue, for other abbreviations see Fig.

Automatic matches of the figure's words to Homo sapiens gene names (unchecked): FGF21, HPT, CLOCK, ARC, NTS, GDF15
